Kynurenine pathway
Diverse Physiological Roles of Kynurenine Pathway Metabolites: Updated Implications for Health and Disease. Yuechang Wang, et al. Metabolites. 2025 Mar;15(3). PMC11943880, F1

The kynurenine pathway. IDO, indoleamine 2,3-dioxygenase; TDO, tryptophan 2,3 dioxygenase; AFMID, kynurenine formamidase; KMO, kynurenine 3-monooxygenase; KATs, kynurenine aminotransferases; KYNU, kynureninase; HAAO, 3-hydroxyanthranilate 3,4-dioxygenase; ACMSD, α-amino-β-carboxymuconate-ϵ-semialdehyde decarboxylase; QPRT, quinolinate phosphoribosyltransferase

Candidate Homo sapiens genes, from OCR of the figure and alias matching: AFMID, KYNU, KMO, HAAO, ACMSD, QPRT
